Transferred to 1.17.1.5
EC 1.5.1.13
Class: Oxidoreductases > Acting on the CH-NH group of donors > With NAD+ or NADP+ as acceptor

## Comment
  Transferred entry: nicotinate dehydrogenase. Now EC 1.17.1.5, nicotinate dehydrogenase. The enzyme was incorrectly classified as acting on a CH-NH group

## History
  EC 1.5.1.13 created 1972, deleted 2004
